hsa-miR-5695
Homo sapiens, miRTarBase

Content: experimentally tested microRNA to target interactions; genes are those of the organism named

Weak evidence from HITS-CLIP, PMID 19536157 (20):
- SPATS2 (spermatogenesis associated serine rich 2)
- ERP44 (endoplasmic reticulum protein 44)
- SERINC1 (serine incorporator 1)
- CYB561D1 (cytochrome b561 family member D1)
- MBTPS2 (membrane bound transcription factor peptidase, site 2)
- FAM20B (FAM20B glycosaminoglycan xylosylkinase)
- ADAM17 (ADAM metallopeptidase domain 17)
- NCS1 (neuronal calcium sensor 1)
- LGSN (lengsin, lens protein with glutamine synthetase domain)
- ATF5 (activating transcription factor 5)
- ARL4D (ARF like GTPase 4D)
- HEATR5A (HEAT repeat containing 5A)
- SLC24A2 (solute carrier family 24 member 2)
- UBE2Q1 (ubiquitin conjugating enzyme E2 Q1)
- SKA1 (spindle and kinetochore associated complex subunit 1)
- OSTM1 (osteoclastogenesis associated transmembrane protein 1)
- CHST4 (carbohydrate sulfotransferase 4)
- EPHB4 (EPH receptor B4)
- ASCL5 (achaete-scute family bHLH transcription factor 5)
- ZNF398 (zinc finger protein 398)

Weak evidence from HITS-CLIP, PMID 23313552 (2):
- ATP1B3 (ATPase Na+/K+ transporting subunit beta 3)
- PDIA6 (protein disulfide isomerase family A member 6)

Weak evidence from HITS-CLIP, PMID 23824327 (54):
ABRAXAS2, ANGEL1, ASGR2, ATXN7, BACH2, BSPRY, C8orf44-SGK3, CACNA1A, CDK9, CELSR3, CEMIP2, CERT1, CHST3, DAAM1, ERVMER34-1, FGFR1OP2, H2BC11, HJV, KCNB1, KNDC1, LPCAT3, MICA, MLXIP, MYO5A, NFASC,
NIBAN1, NIFK, NOTCH1, NOTCH2, NPHP3, NPTX1, PDE1A, POLR3A, PRR13, PTGDR2, RBM12B, SERPING1, SGCD, SGK3, SH3PXD2A, SLC22A3, SLC44A1, SMCR8, SOX17, STON2, TBC1D13, TIMM10, TOMM40, UBE2Z, UNC45B,
VPS45, ZDHHC5, ZNF101, ZNF99

Weak evidence from HITS-CLIP, PMID 27418678 (3):
ACTC1, SEPTIN6, POU2F1

Weak evidence from HITS-CLIP, PMID 28735896 (1):
ZNF248

Weak evidence from PAR-CLIP, PMID 20371350 (7):
ARPP19, FRMPD4, HMGN4, ITGA9, MRPL49, ZBTB18, ZNF616

Weak evidence from PAR-CLIP, PMID 21572407 (9):
- CDC23 (cell division cycle 23)
- DAPK2 (death associated protein kinase 2)
- RPL4 (ribosomal protein L4)
- CHEK2 (checkpoint kinase 2)
- ZNF117 (zinc finger protein 117)
- ORMDL3 (ORMDL sphingolipid biosynthesis regulator 3)
- RPL32 (ribosomal protein L32)
- CLIC4 (CLIC family member 4)
- ROCK2 (Rho associated coiled-coil containing protein kinase 2)

Weak evidence from PAR-CLIP, PMID 22012620 (13):
- NUDCD3 (NudC domain containing 3)
- CDK18 (cyclin dependent kinase 18)
- KDM3B (lysine demethylase 3B)
- SDR16C5 (short chain dehydrogenase/reductase family 16C member 5)
- GIGYF2 (GRB10 interacting GYF protein 2)
- PHACTR4 (phosphatase and actin regulator 4)
- TANGO2 (transport and golgi organization 2 homolog)
- AGK (acylglycerol kinase)
- CCDC140 (CCDC140 long non-coding RNA)
- GARIN1A (golgi associated RAB2 interactor 1A)
- PTGER3 (prostaglandin E receptor 3)
- AFF4 (ALF transcription elongation factor 4)
- CCN1 (cellular communication network factor 1)

Weak evidence from PAR-CLIP, PMID 23446348 (2):
- FGF2 (fibroblast growth factor 2)
- NSD1 (nuclear receptor binding SET domain protein 1)

Weak evidence from PAR-CLIP, PMID 23592263 (1):
TMTC1

Weak evidence from PAR-CLIP, PMID 23708386 (1):
NUP54

Weak evidence from PAR-CLIP, PMID 24398324 (2):
PCMTD2, ZNF791

Weak evidence from PAR-CLIP, PMID 26701625 (3):
- GINS3 (GINS complex subunit 3)
- SEC16A (SEC16 homolog A, endoplasmic reticulum export factor)
- VGLL2 (vestigial like family member 2)

Weak evidence from PAR-CLIP, PMID 27292025 (8):
C11orf98 CAB39 F3 IL6R MPHOSPH9 PCBD2 POLM UBQLN4
